Reaction: 2'-deoxyadenosine 5'-diphosphate:oxidized-thioredoxin 2'-oxidoreductase
KEGG reaction R02017

[Equation]
dADP + Thioredoxin disulfide + H2O <=> Thioredoxin + ADP

[Compounds]
- H2O (C00001, H2O)
- ADP (C00008, C10H15N5O10P2)
- dADP (C00206, C10H15N5O9P2)
- Thioredoxin (C00342, C10H14N4O4S2R4)
- Thioredoxin disulfide (C00343, C10H12N4O4S2R4)

[Substrate-product pairs]
- Thioredoxin / Thioredoxin disulfide (RC00013)
- ADP / dADP (RC00613)

[Pathways]
- Purine metabolism (map00230)
- Metabolic pathways (map01100)
- Nucleotide metabolism (map01232)

[Modules]
- Deoxyribonucleotide biosynthesis, ADP/GDP/CDP/UDP => dATP/dGTP/dCTP/dUTP (M00053)

[Enzymes]
- ribonucleoside-diphosphate reductase (EC 1.17.4.1)

[Orthologs]
- ribonucleoside-diphosphate reductase alpha chain (nrdA, nrdE, K00525): E. coli nrdA, nrdE
- ribonucleoside-diphosphate reductase beta chain (nrdB, nrdF, K00526): E. coli nrdB, nrdF
- ribonucleoside-diphosphate reductase subunit M1 (RRM1, K10807): human RRM1; budding yeast RNR1, RNR3; Arabidopsis RNR1
- ribonucleoside-diphosphate reductase subunit M2 (RRM2, K10808): human RRM2B, RRM2; budding yeast RNR4, RNR2; Arabidopsis RNR2A, TSO2

[Cross-references]
- RHEA: 28037
